# Transferred to 1.17.1.4
EC 1.2.1.37
Class: Oxidoreductases > Acting on the aldehyde or oxo group of donors > With NAD+ or NADP+ as acceptor

Comment:
Transferred entry: xanthine dehydrogenase. Now EC 1.17.1.4, xanthine dehydrogenase

History:
EC 1.2.1.37 created 1972, deleted 1984
